Organism: Shewanella sp. (strain W3-18-1)

Sub-pathway: GMP from XMP (L-Gln route)
Step 1 of 1: GMP synthase [glutamine-hydrolyzing], gene guaA (Sputw3181_1362), UniProt A1RHR0, EC 6.3.5.2
  XMP + L-glutamine + ATP + H2O = GMP + L-glutamate + AMP + diphosphate + 2 H(+) [RHEA:11680]
  Function: Catalyzes the synthesis of GMP from XMP.
  Evidence for the pathway: by sequence model

Pathway: GMP biosynthesis (purine metabolism) in Shewanella sp. (strain W3-18-1).
